Guanylyl Imidodiphosphate
Homo sapiens, Comparative Toxicogenomics Database, MeSH D006165

Guanylyl Imidodiphosphate binds to protein:
- CSNK2A1 (PMID 34344863)
- GMDS (PMID 25526675)

Interactions in context:
- Guanylyl Imidodiphosphate inhibits the reaction [Carbachol inhibits the reaction [N-Methylscopolamine binds to CHRM3 protein]] (PMID 20708676)
- [Guanylyl Imidodiphosphate co-treated with Sodium Chloride] results in decreased activity of POMC protein modified form (PMID 2550106)
- Guanylyl Imidodiphosphate inhibits the reaction [Prostaglandin D2 binds to PTGDR protein] (PMID 9579725)

Effects on cell and tissue processes:
- Guanylyl Imidodiphosphate promotes the reaction [TSHB protein results in increased activation of adenylate cyclase activity], in Thyroid Gland, Subcellular Fractions, Cell Membrane (PMID 2986305)
- Guanylyl Imidodiphosphate results in increased activation of adenylate cyclase activity, in Thyroid Gland, Subcellular Fractions, Cell Membrane (PMID 2986305)
- Manganese inhibits the reaction [Guanylyl Imidodiphosphate results in increased activation of adenylate cyclase activity], in Thyroid Gland, Subcellular Fractions, Cell Membrane (PMID 2986305)
